MNXR135121: 1,4-alpha-D-Glucan 1-alpha-D-glucosylmutase

Reaction: Amylose = 4-alpha-D-(1,4-alpha-D-Glucanosyl)n trehalose
Not balanced or not checked.
Compounds:
- Amylose (MNXM727744; seedM:cpd11735), C6H10O5*2, charge 0, SMILES [*]O[C@H]1O[C@H](CO)[C@@H]([*])[C@H](O)[C@H]1O
- 4-alpha-D-(1,4-alpha-D-Glucanosyl)n trehalose (MNXM735661; seedM:cpd12869)
EC numbers: 5.4.99.15 ((1->4)-alpha-D-glucan 1-alpha-D-glucosylmutase)

The same reaction in each source database:
- ModelSEED rxn06051 (1,4-alpha-D-Glucan 1-alpha-D-glucosylmutase; R01824): Amylose = 4-alpha-D-(1,4-alpha-D-Glucanosyl)n trehalose
